Tryptophan catabolic pathway
Amino Acid Oncometabolism and Immunomodulation of the Tumor Microenvironment in Lung Cancer. Johannes F. Fahrmann, et al. Front Oncol. 2020;10:276. PMC7105613, F1

The tryptophan catabolic pathway. Changes in this pathway, including tryptophan depletion and accumulation of catabolites kynurenine, 3-hydroxyanthranilate, and anthranilic acid have immunomodulatory effects, with specific effects on CD8 T cells and regulatory T (Treg) cells. IDO1 and IDO2, indoleamine 2,3-dioxygenase 1 and 2; TDO, tryptophan 2,3-dioxygenase; KYNU, kynureninase; AH, anthranilate hydrolase; HAAO, 3-hydroxyanthranilate 3,4-dioxygenase; QPRT, quinolinate phosphoribosyl transferase.

Automatic matches of the figure's words to Homo sapiens gene names (unchecked): IDO2, IDO1, KYNU, HAAO, QPRT
Automatic matches of the figure's words to Mus musculus gene names (unchecked): Ido2, Ido1, Kynu, Haao, Qprt
